# F09B12.3, Protein F09B12.3 (Caenorhabditis elegans)

Lipid-related gene in the LIPID MAPS Proteome Database (LMP008052). Gene ID 181605. UniProt O62146.

Synonyms: CELE_F09B12.3
EC Number: 3.1.1.-
Function: Putative phospholipase
Function: Putative phospholipase. {ECO:0000250}.
Similarity: Belongs to the phospholipase B-like family
Similarity: Belongs to the phospholipase B-like family. {ECO:0000305}.
Subcellular Location: Secreted .
Subcellular Location: Secreted {ECO:0000305}.
GO function: hydrolase activity (IEA)
GO process: lipid catabolic process (IEA)
GO component: extracellular region (IEA)
Domains: Phospholipase B-like